Reaction: UMP (MNXM1104823) + Undecaprenyl-diphospho-N-acetylmuramoyl-L-alanyl-D-glutamyl-L-lysyl- D-alanyl-D-alanine (MNXM88515) = all-trans-undecaprenyl phosphate (MNXM1371451) + UDP-N-acetylmuramoyl-L-alanyl-D-glutamyl-L-lysyl-D-alanyl-D-alanine (MNXM740296)
Not balanced or not checked.

The same reaction in each source database:
- ModelSEED: Undecaprenylphosphate + UDP-N-acetylmuramoyl-L-alanyl-D-glutamyl-L-lysyl-D-alanyl-D-alanine = UMP + N-acetylmuramoyl-L-alanyl-D-glutamyl-L-lysyl-D-alanyl-D-alanine-diphosphoundecaprenol

Names: UDPMurAc(oyl-L-Ala-D-gamma-Glu-L-Lys-D-Ala-D-Ala):undecaprenyl-; PAPPT1; phosphate phospho-N-acetylmuramoyl-pentapeptide-transferase; phospho-N-acetylmuramoyl-pentapeptide-transferase (alpha-glutamate)

Source identifiers: ModelSEED rxn03902
MetaNetX MNXR151724
